Pathway: L-threonine biosynthesis
Organism: Corynebacterium melassecola

Class: Amino-acid biosynthesis

Sub-pathway: L-threonine from L-aspartate
Step 2 of 5: Aspartate-semialdehyde dehydrogenase, gene asd, UniProt P0C1D9, EC 1.2.1.11
  L-aspartate 4-semialdehyde + phosphate + NADP(+) = 4-phospho-L-aspartate + NADPH + H(+) [RHEA:24284]
  Function: Catalyzes the NADPH-dependent formation of L-aspartate-semialdehyde (L-ASA) by the reductive dephosphorylation of L-aspartyl-4-phosphate.
  Evidence for the pathway: by sequence model
